Relations of Homo sapiens RPL22P11 in Comparative Toxicogenomics Database, through Pathway Commons

RPL22P11 is affected by 3,3',5-triiodo-L-thyronine [PMID 23397585].